Relations between molecules in a Homo sapiens pathway from PathBank.
The pairs below are inferred automatically from reactions and complexes. Any citations are for those, not for the pair itself.

Each of water, ATP is used to produce ADP, phosphate(3-).
water reacts with ATP.

Genes (0): 
Small molecules (4): ADP; ATP; phosphate(3-); water

Pathway: Adefovir Dipivoxil Action Pathway